# hsa-miR-4732-3p

Organism: Mus musculus
Source: miRTarBase
Content: experimentally tested microRNA to target interactions; genes are those of the organism named

Weak evidence from HITS-CLIP聽, PMID 24038734 (2):
Cd59a, Wars1
